C1d-C6a:X+X+X+*+*-*+*+*+O6a+O6a:C6a-C6a
KEGG reaction class RC02447 (atom-type changes at the reaction centre, the different atoms and the matched atoms)

## Substrate-product pairs
Oxalate / Trichloroacetate

## Reactions
Trichloroacetate + 2 H2O <=> Oxalate + 3 Hydrochloric acid (R09157)

## Pathways
Chloroalkane and chloroalkene degradation (rn00625)
Microbial metabolism in diverse environments (rn01120)
